Curated chemical-gene interactions, Comparative Toxicogenomics Database
Organism: Oryctolagus cuniculus

Effects on cell and tissue processes:
- the compound inhibits the reaction [tcdA protein, Clostridium difficile results in increased inflammatory response], in Ileum (PMID 18381687)

Compound: 4-bromophenacyl bromide (MeSH C006821)
